A KEGG organism pathway
Organism: Homo sapiens (human) (Eukaryotes > Animals > Mammals > Primates)

## Reaction sequence 1
1. Propanoyl-CoA => (S)-Methylmalonyl-CoA. ATP + Propanoyl-CoA + HCO3- <=> ADP + Orthophosphate + (S)-Methylmalonyl-CoA (R01859, EC 6.4.1.3). Catalysed by propionyl-CoA carboxylase alpha subunit: PCCA (5095); propionyl-CoA carboxylase beta subunit: PCCB (5096).
2. (S)-Methylmalonyl-CoA <=> (R)-Methylmalonyl-CoA. (R)-Methylmalonyl-CoA <=> (S)-Methylmalonyl-CoA (R02765, EC 5.1.99.1). Catalysed by methylmalonyl-CoA/ethylmalonyl-CoA epimerase: MCEE (84693).
3. (R)-Methylmalonyl-CoA <=> Succinyl-CoA (R00833, EC 5.4.99.2). Catalysed by methylmalonyl-CoA mutase: MMUT (4594).

## Reaction sequence 2 (genes listed for only part of it)
1. Propanoyl-CoA <=> Propenoyl-CoA. Electron-transferring flavoprotein + Propanoyl-CoA <=> Reduced electron-transferring flavoprotein + Propenoyl-CoA (R04432, EC 1.3.8.1). Catalysed by butyryl-CoA dehydrogenase: ACADS (35). Alternatively: Propanoyl-CoA + Oxygen <=> Propenoyl-CoA + Hydrogen peroxide (R12356, EC 1.3.3.6). Catalysed by acyl-CoA oxidase: ACOX1 (51), ACOX3 (8310).
2. Propenoyl-CoA <=> 3-Hydroxypropionyl-CoA. 3-Hydroxypropionyl-CoA <=> Propenoyl-CoA + H2O (R03045, EC 4.2.1.17). Catalysed by enoyl-CoA hydratase: ECHS1 (1892); enoyl-CoA hydratase / 3-hydroxyacyl-CoA dehydrogenase / 3,2-trans-enoyl-CoA isomerase: EHHADH (1962); enoyl-CoA hydratase / long-chain 3-hydroxyacyl-CoA dehydrogenase: HADHA (3030).
3. 3-Hydroxypropionyl-CoA => 3-Hydroxypropanoate. 3-Hydroxypropanoate + CoA <=> 3-Hydroxypropionyl-CoA + H2O (R03158, EC 3.1.2.4). Catalysed by 3-hydroxyisobutyryl-CoA hydrolase: HIBCH (26275).
4. 3-Hydroxypropanoate <=> 3-Oxopropanoate. Reaction R01608. No gene is listed for this step.
5. 3-Oxopropanoate => Acetyl-CoA. 3-Oxopropanoate + CoA + NAD+ <=> Acetyl-CoA + CO2 + NADH + H+ (R00705, EC 1.2.1.18, 1.2.1.27). Catalysed by malonate-semialdehyde dehydrogenase (acetylating) / methylmalonate-semialdehyde dehydrogenase: ALDH6A1 (4329). Alternatively: 3-Oxopropanoate + CoA + NADP+ <=> Acetyl-CoA + CO2 + NADPH + H+ (R00706, EC 1.2.1.18). Catalysed by malonate-semialdehyde dehydrogenase (acetylating) / methylmalonate-semialdehyde dehydrogenase: ALDH6A1.

## Further reactions
* Propanoyl-CoA <=> Propionyladenylate. Propionyladenylate + CoA <=> AMP + Propanoyl-CoA (R00926, EC 6.2.1.1, 6.2.1.17). Catalysed by acetyl-CoA synthetase: ACSS2 (55902), ACSS1 (84532); propionyl-CoA synthetase: ACSS3 (79611).
* Propionyladenylate <=> Propanoate. ATP + Propanoate <=> Diphosphate + Propionyladenylate (R01354, EC 6.2.1.1, 6.2.1.17). Catalysed by acetyl-CoA synthetase: ACSS2, ACSS1; propionyl-CoA synthetase: ACSS3.
* Thiamin diphosphate + 2-Oxobutanoate => 2-(alpha-Hydroxypropyl)thiamine diphosphate. 2-Oxobutanoate + Thiamin diphosphate <=> 2-(alpha-Hydroxypropyl)thiamine diphosphate + CO2 (R10996, EC 1.2.4.4). Catalysed by 2-oxoisovalerate dehydrogenase E1 component subunit alpha: BCKDHA (593); 2-oxoisovalerate dehydrogenase E1 component subunit beta: BCKDHB (594).
* 2-(alpha-Hydroxypropyl)thiamine diphosphate + Enzyme N6-(lipoyl)lysine <=> Enzyme N6-(S-propyldihydrolipoyl)lysine + Thiamin diphosphate (R10997, EC 1.2.4.4). Catalysed by 2-oxoisovalerate dehydrogenase E1 component subunit alpha: BCKDHA; 2-oxoisovalerate dehydrogenase E1 component subunit beta: BCKDHB.
* Enzyme N6-(S-propyldihydrolipoyl)lysine => Enzyme N6-(dihydrolipoyl)lysine + Propanoyl-CoA. Propanoyl-CoA + Enzyme N6-(dihydrolipoyl)lysine <=> CoA + Enzyme N6-(S-propyldihydrolipoyl)lysine (R10998, EC 2.3.1.168). Catalysed by 2-oxoisovalerate dehydrogenase E2 component (dihydrolipoyl transacylase): DBT (1629).
* Enzyme N6-(dihydrolipoyl)lysine => Enzyme N6-(lipoyl)lysine. Enzyme N6-(dihydrolipoyl)lysine + NAD+ <=> Enzyme N6-(lipoyl)lysine + NADH + H+ (R07618, EC 1.8.1.4). Catalysed by dihydrolipoyl dehydrogenase: DLD (1738).
* beta-Alanine <=> 3-Oxopropanoate. beta-Alanine + 2-Oxoglutarate <=> 3-Oxopropanoate + L-Glutamate (R00908, EC 2.6.1.19). Catalysed by 4-aminobutyrate aminotransferase / (S)-3-amino-2-methylpropionate transaminase: ABAT (18).
* Acetyl-CoA => Malonyl-CoA. ATP + Acetyl-CoA + HCO3- <=> ADP + Orthophosphate + Malonyl-CoA (R00742, EC 6.4.1.2). Catalysed by acetyl-CoA carboxylase / biotin carboxylase 2: ACACB (32); acetyl-CoA carboxylase / biotin carboxylase 1: ACACA (31), ACACB (32).
* Malonyl-CoA => Acetyl-CoA. Malonyl-CoA <=> Acetyl-CoA + CO2 (R00233, EC 4.1.1.9). Catalysed by malonyl-CoA decarboxylase: MLYCD (23417).
* (S)-Methylmalonyl-CoA => Propanoyl-CoA. (S)-Methylmalonyl-CoA <=> Propanoyl-CoA + CO2 (R00923, EC 4.1.1.-). Catalysed by ethylmalonyl-CoA/methylmalonyl-CoA decarboxylase: ECHDC1 (55862).
* (S)-Methylmalonate semialdehyde => Propanoyl-CoA. (S)-Methylmalonate semialdehyde + CoA + NAD+ <=> Propanoyl-CoA + CO2 + NADH + H+ (R00935, EC 1.2.1.27). Catalysed by malonate-semialdehyde dehydrogenase (acetylating) / methylmalonate-semialdehyde dehydrogenase: ALDH6A1.
* Succinate <=> Succinyl-CoA. GTP + Succinate + CoA <=> GDP + Orthophosphate + Succinyl-CoA (R00432, EC 6.2.1.4). Catalysed by succinyl-CoA synthetase alpha subunit: SUCLG1 (8802); succinyl-CoA synthetase beta subunit: SUCLG2 (8801), SUCLA2 (8803).
* 2-Hydroxybutanoic acid <=> 2-Oxobutanoate. 2-Hydroxybutanoic acid + NAD+ <=> 2-Oxobutanoate + NADH + H+ (R01000, EC 1.1.1.27). Catalysed by L-lactate dehydrogenase: LDHAL6A (160287), LDHA (3939), LDHB (3945), LDHC (3948), LDHAL6B (92483).

## Compounds on the reference map, across all species
Acetyl-CoA; Oxaloacetate; Succinate; Thiamin diphosphate; Malonyl-CoA; Succinyl-CoA; beta-Alanine; Propanoyl-CoA; 2-Oxobutanoate; Glycerone phosphate; Propanoate; (S)-Lactate; 3-Oxopropanoate; (S)-Lactaldehyde; Propanal; Acrylic acid; Methylglyoxal; Propane-1,2-diol; (S)-Methylmalonyl-CoA; Propynoate; Lactoyl-CoA; Propenoyl-CoA; 3-Hydroxypropanoate; (R)-Methylmalonyl-CoA; Methylmalonate; 2-Methylcitrate; beta-Alanyl-CoA; Propanoyl phosphate; (Z)-But-2-ene-1,2,3-tricarboxylate; (2S,3R)-3-Hydroxybutane-1,2,3-tricarboxylate; Hydroxyacetone; 3-Hydroxypropionyl-CoA; Propane-1-ol; Propionyladenylate; 2-Hydroxybutanoic acid; 3-Oxopropionyl-CoA; (S)-Methylmalonate semialdehyde; Enzyme N6-(lipoyl)lysine; Enzyme N6-(dihydrolipoyl)lysine; 2-(alpha-Hydroxypropyl)thiamine diphosphate; Enzyme N6-(S-propyldihydrolipoyl)lysine; 2-Methyl-trans-aconitate

Name of this pathway: Propanoate metabolism - Homo sapiens (human)
KEGG pathway hsa00640
Class: Metabolism > Carbohydrate metabolism

## Modules complete in this genome
* Propanoyl-CoA metabolism, propanoyl-CoA => succinyl-CoA (M00741)

## Related pathways
* Glycolysis / Gluconeogenesis; Citrate cycle (TCA cycle); Glycine, serine and threonine metabolism; Cysteine and methionine metabolism; Valine, leucine and isoleucine degradation; beta-Alanine metabolism; Pyruvate metabolism; Pantothenate and CoA biosynthesis
